Relations of Homo sapiens RBM14 in Comparative Toxicogenomics Database, through Pathway Commons
Pathway Commons computed the links between genes from records about chemicals. Many just mean that two genes share a chemical or a treatment in the cited papers.

RBM14 has its state changed by OGA.
RBM14 is affected by 17beta-estradiol [PMID 19167446, 31614463]; 3',5'-cyclic UMP; 4,4'-sulfonyldiphenol [PMID 34186270]; 5-fluorouracil [PMID 16557594]; Bisphenol B [PMID 34186270]; CGP 52608 [PMID 28238834]; FR900359 [PMID 37730182]; PhIP [PMID 20816883]; Selenium [PMID 19244175]; Vitamin E [PMID 19244175]; acrolein [PMID 32699268, 32845096]; alpha-pinene [PMID 32699268]; atrazine [PMID 22378314, 25929836]; benzo[a]pyrene [PMID 22316170]; benzo[a]pyrene diol epoxide I [PMID 19150397, 20382639]; cadmium dichloride [PMID 26472689]; caffeine [PMID 35688186]; carbamazepine [PMID 25979313]; chloropicrin [PMID 26352163]; cobalt dichloride [PMID 19320972]; copper(II) sulfate [PMID 19549813]; coumarin [PMID 35688186]; crocidolite asbestos [PMID 17331233]; cyclosporin A [PMID 20106945, 25562108]; dicrotophos [PMID 28302478].
RBM14 is affected by enzyme inhibitor [PMID 23301498]; ethanol [PMID 23378141]; folic acid [PMID 21867686, 23378141]; ivermectin [PMID 32959892]; leflunomide [PMID 28988120]; methyl methanesulfonate [PMID 23649840]; methylparaben [PMID 31745603]; ozone [PMID 32699268, 32845096]; paracetamol [PMID 21420995]; perfluorohexanesulfonic acid [PMID 25812627]; perfluorononanoic acid [PMID 25812627]; perfluorooctane-1-sulfonic acid [PMID 25812627]; perfluorooctanoic acid [PMID 25812627]; ribonucleotide; silicon dioxide [PMID 25895662]; temozolomide [PMID 31758290]; tunicamycin [PMID 29453283]; urethane [PMID 28818685]; valproic acid [PMID 17963808, 21427059, 23179753, 25979313]; volatile organic compound [PMID 32699268]; zoledronic acid [PMID 20977926].
RBM14 is in a complex with RORA.